Starch and sucrose metabolism in Pseudomonas aeruginosa UCBPP-PA14
Subsystem of Pseudomonas aeruginosa UCBPP-PA14 (BioModels MODEL2106110001), a genome-scale metabolic model of Pseudomonas aeruginosa UCBPP-PA14. It holds 6 reactions and 7 genes.

1. UDPglucose 6-dehydrogenase (rxn00211), EC 1.1.1.22
   H2O + 2 NAD + UDP-glucose ⇌ 2 NADH + 3 H+ + UDPglucuronate  (cytosol)
   Genes: PA14_18300 or ugd or algD

2. Maltose alpha-D-glucosylmutase (rxn01134), EC 5.4.99.16
   Maltose ⇌ TRHL  (cytosol)
   Genes: PA14_36730

3. Alpha,alpha-trehalase (rxn00007), EC 3.2.1.28
   H2O + TRHL ⇌ 2 D-Glucose  (cytosol)
   Genes: treA

4. glycogen phosphorylase (rxn13299), EC 2.4.1.1
   Phosphate + Glycogen → Glucose-1-phosphate  (cytosol)
   Genes: glgP
   Note: *ASB 03/26/14 - tentative subsystem assignment; JAB 01/31/14 - MetaCyc supports glycogen degradation, changed bounds

5. Glucose-1-phosphate adenylyltransferase (rxn00695), EC 2.7.7.27
   ATP + Glucose-1-phosphate ⇌ PPi + ADPglucose  (cytosol)
   Note: *PY 06/11/2014 Added H+ to reactants to fix mass imbalance.

6. glycogen synthase (ADPGlc) (rxn13643)
   ADPglucose → ADP + H+ + Glycogen  (cytosol)
   Genes: glgA
   Note: *ASB 03/26/14 - tentative subsystem assignment; JAB 02/18/14 - predicted essential but not essential IV, because glycogen is not absolutely essential, just important to cell function (why it's been included in biomass). Mutants for this gene exist.